Stard10, StAR-related lipid transfer (START) domain containing 10 (Rattus norvegicus)
============================================================

Lipid-related gene in the LIPID MAPS Proteome Database (LMP013098). Gene ID 293150. UniProt Q5BJN1.

Alternate names: PCTP-like protein; START domain containing 10;
Map Location: 1q32
Similarity: Contains START domain
GO function: lipid binding (IEA)
GO process: bile acid secretion (IEA); positive regulation of peroxisome proliferator activated receptor signaling pathway (IEA)
GO component: cytosol (IEA); intercellular canaliculus (IEA); membrane (IEA); microvillus (IEA)
Domains: START-like domain; START_lipid-bd_dom